Unfolded Protein Response in Coronavirus Infection and Its Implications for Drug Design
The Role of Unfolded Protein Response in Coronavirus Infection and Its Implications for Drug Design. Mei Xue, et al. Front Microbiol. 2021;12:808593. PMC8740020, F2

Schematic diagram of coronavirus infection modulating the UPR arms. When misfolded proteins accumulate in the lumen of ER, chaperone binding immunoglobulin (BiP/GRP78) is separated from the lumen domains of the three ER sensors, allowing PERK and IRE1 to form a homodimer and activate the transport of ATF6 to the Golgi. All three branches of the UPR were induced in SARS-CoV-2, MHV, PEDV and TGEV infected cells. Individual over-expression of SARS-CoV and SARS-CoV-2 ORF8 protein is sufficient to induce the IRE1 and ATF6 pathway of UPR. While SARS-CoV-2 S protein activates all three branches of the UPR, SARS-CoV S protein only induces PERK pathway.

Candidate Homo sapiens genes, from OCR of the figure and alias matching: XBP1, ATF6, ATF3, ELF2, ATF4
